Pathway: glycogen biosynthesis
Organism: Citrobacter koseri (strain ATCC BAA-895 / CDC 4225-83 / SGSC4696)

Class: Glycan biosynthesis

Member: Glycogen synthase, gene glgA (CKO_04848), UniProt A8AQY0, EC 2.4.1.21
  [(1->4)-alpha-D-glucosyl](n) + ADP-alpha-D-glucose = [(1->4)-alpha-D-glucosyl](n+1) + ADP + H(+) [RHEA:18189]
  Function: Synthesizes alpha-1,4-glucan chains using ADP-glucose.
  Evidence for the pathway: by sequence model
Member: 1,4-alpha-glucan branching enzyme GlgB, gene glgB (CKO_04851), UniProt A8AQY3, EC 2.4.1.18
  Transfers a segment of a (1->4)-alpha-D-glucan chain to a primary hydroxy group in a similar glucan chain.
  Evidence for the pathway: by sequence model
